SBML model, repository sybila/biodivine-boolean-models: Guard Cell Abscisic Acid Signaling (part 2 of 2)

Publication: PMID 16968132

Plants both lose water and take in carbon dioxide through microscopic stomatal pores, each of which is regulated by a surrounding pair of guard cells. During drought, the plant hormone abscisic acid (ABA) inhibits stomatal opening and promotes stomatal closure, thereby promoting water conservation. Dozens of cellular components have been identified to function in ABA regulation of guard cell volume and thus of stomatal aperture, but a dynamic description is still not available for this complex process. Here we synthesize experimental results into a consistent guard cell signal transduction network for ABA-induced stomatal closure, and develop a dynamic model of this process. Our model captures the regulation of more than 40 identified network components, and accords well with previous experimental results at both the pathway and whole-cell physiological level. By simulating gene disruptions and pharmacological interventions we find that the network is robust against a significant fraction of possible perturbations. Our analysis reveals the novel predictions that the disruption of membrane depolarizability, anion efflux, actin cytoskeleton reorganization, cytosolic pH increase, the phosphatidic acid pathway, or K(+) efflux through slowly activating K(+) channels at the plasma membrane lead to the strongest reduction in ABA responsiveness. Initial experimental analysis assessing ABA-induced stomatal closure in the presence of cytosolic pH clamp imposed by the weak acid butyrate is consistent with model prediction. Simulations of stomatal response as derived from our model provide an efficient tool for the identification of candidate manipulations that have the best chance of conferring increased drought stress tolerance and for the prioritization of future wet bench analyses. Our method can be readily applied to other biological signaling networks to identify key regulatory components in systems where quantitative information is limited.

- pH [cytosol]: symbol S_31; initial 0; levels 0-1. Represents pH Phagocytosis (mouse) in coninfection for more info: http://www.ncbi.nlm.nih.gov/mesh/68010587 PH protein in the Drosophila segmentation model (2013)
- GC [cytosol]: symbol S_32; initial 0; levels 0-1. Guanosine cyclase May be membrane bound, or soluble to the cytosol. Many channel proteins also have guanosine cyclase activity in plants. In humans, soluble GC is a heterodimeric protein composed of one alpha subunit and one beta subunit.
- PA [cytosol]: symbol S_34; initial 0; levels 0-1. Phosphatidic acid PubChem ID:
- KAP [cytosol]: symbol S_35; initial 0; levels 0-1. K+ efflux through rapidly activating K+ channels (AP channels) at the plasma membrane. The K+ AP current is a transient K
- cGMP [cytosol]: symbol S_36; initial 0; levels 0-1. Cyclic GMP PubChem ID:
- Ca2_c [cytosol]: symbol S_37; initial 0; levels 0-1. Represents CA2+ increase in the cytosol [1].
- CIS [cytosol]: symbol S_38; initial 0; levels 0-1. Ca2+ influx to the cytosol from intracellular stores [1].
- AnionEM [cytosol]: symbol S_39; initial 0; levels 0-1. Represents anion efflux at the plasma membrane [1].
- InsP3 [cytosol]: symbol S_41; initial 0; levels 0-1. Inositol 1,4,5-triphosphate PubChem ID: 55310
- ROP2 [cytosol]: symbol S_42; initial 0; levels 0-1. Rac-like GTP-binding protein ARAC4 [Arabidopsis thaliana (thale cress)]
- Closure [cytosol]: symbol S_44; initial 0; levels 0-1. Represents closure of stomatal pores [1].

Logical rules
- cADPR [cytosol]: level 1 if S_17 = 1; otherwise 0
   inputs: ADPRc [cytosol] (activates)
   ADPRc activates cADPR [1].
- PLC [cytosol]: level 1 if S_43 = 1 and S_37 = 1; otherwise 0
   inputs: ABA [extracellular] (activates), Ca2_c [cytosol] (activates)
   PLC activation requires both ABA and Ca2+ [1].
- GPA1 [cytosol]: level 1 if S_26 = 1 and S_9 = 1 or S_9 = 1 and not (S_15 = 1); otherwise 0
   inputs: GCR1 [extracellular] (inhibits), AGB1 [cytosol] (activates), S1P [cytosol] (activates)
   GPA1 can be activated by the presence of AGB1, or AGB1 and S1P in the presence of GCR1. GCR1 is a negative regulator of GPA1 and is dominant over AGB1 when it is the only positive regulator present [1].
- Actin [cytosol]: level 1 if S_37 = 1 or not (S_6 = 1 or S_37 = 1); otherwise 0
   inputs: RAC1 [cytosol] (inhibits), Ca2_c [cytosol] (activates)
   Ca2+c promotes actin reorganization, while RAC1 inhibits actin reorganization and is dominant over the activity of Ca2+c [1].
- Malate [cytosol]: level 1 if S_30 = 1 and not (S_39 = 1 or S_43 = 1); otherwise 0
   inputs: ABA [extracellular] (inhibits), PEPC [cytosol] (activates), AnionEM [cytosol] (inhibits)
   Malate is activated by PEPC and inhibited by ABA and AnionEM. Both inhibitors are dominant over PEPC [1].
- RAC1 [cytosol]: level 1 if not (S_43 = 1 or S_18 = 1); otherwise 0
   inputs: ABA [extracellular] (inhibits), ABI1 [cytosol] (inhibits)
   ABA and ABI1 inhibit RAC1 [1].
- HTPase [cytosol]: level 1 if not (S_31 = 1 or S_37 = 1 or S_10 = 1); otherwise 0
   inputs: pH [cytosol] (inhibits), ROS [cytosol] (inhibits), Ca2_c [cytosol] (inhibits)
   Ca2+, pH and ROS each inhibit HTPase [1].
- NIA12 [cytosol]: level 1 if S_12 = 1; otherwise 0
   inputs: RCN1 [cytosol] (activates)
   NIA12 is activated by RCN1 [1].
- AGB1 [cytosol]: level 1 if S_3 = 1; otherwise 0
   inputs: GPA1 [cytosol] (activates)
   GPA1 activates AGB1 [1].
- ROS [cytosol]: level 1 if S_20 = 1; otherwise 0
   inputs: Atrboh [cytosol] (activates)
   Atrboh activates ROS [1].
- KOUT [cytosol]: level 1 if S_31 = 1 and S_24 = 1 or S_24 = 1 and not (S_10 = 1 and S_23 = 1); otherwise 0
   inputs: pH [cytosol] (activates), Depolar [cytosol] (activates), ROS [cytosol] (inhibits), NO [cytosol] (inhibits)
   KOUT has two activators: pH and depolarization. pH requires depolarization to activate KOUT. ROS and NO are inhibitors of KOUT but are overcome if both KOUT and pH are active [1].
- RCN1 [cytosol]: level 1 if S_43 = 1; otherwise 0
   inputs: ABA [extracellular] (activates)
   RCN1 activates ABA [1].
- OST1 [cytosol]: level 1 if S_43 = 1; otherwise 0
   inputs: ABA [extracellular] (activates)
   ABA activates OST1 [1].
- InsP6 [cytosol]: level 1 if S_27 = 1; otherwise 0
   inputs: InsPK [cytosol] (activates)
   InsPK activates InsP6 [1].
- CaIM [cytosol]: level 1 if S_33 = 1 and not (S_40 = 1) and not (S_24 = 1) or S_40 = 1 and not (S_33 = 1) and not (S_24 = 1) or S_10 = 1 and not (S_24 = 1) or not (S_24 = 1 or S_40 = 1 or S_10 = 1 or S_33 = 1); otherwise 0
   inputs: Depolar [cytosol] (inhibits), ERA1 [extracellular] (dual effect), ROS [cytosol] (activates), ABH1 [extracellular] (dual effect)
   CaIM is activated by ROS or the absence of ERA1 or the absence of ABH1. Depolarization is a negative regulator and is dominant over all regulators [1].
- ADPRc [cytosol]: level 1 if S_23 = 1; otherwise 0
   inputs: NO [cytosol] (activates)
   NO activates of ADPRc [1].
- ABI1 [cytosol]: level 1 if S_31 = 1 and not (S_34 = 1 or S_10 = 1); otherwise 0
   inputs: pH [cytosol] (activates), PA [cytosol] (inhibits), ROS [cytosol] (inhibits)
   The activation of ABI1 requires an increase in cytosolic pH. PA and ROS are both negative regulators of ABI1 and are dominant over pH [1].
- KEV [cytosol]: level 1 if S_37 = 1; otherwise 0
   inputs: Ca2_c [cytosol] (activates)
   Ca2+ activates KEV [1].
- Atrboh [cytosol]: level 1 if S_13 = 1 and S_31 = 1 and S_42 = 1 and not (S_18 = 1); otherwise 0
   inputs: pH [cytosol] (activates), OST1 [cytosol] (activates), ABI1 [cytosol] (inhibits), ROP2 [cytosol] (activates)
   OST1, pH, and ROP2 are all required to activate Atrboh. ABI1 inhibits atrboh and is dominant over all activators [1].
- PLD [cytosol]: level 1 if S_3 = 1; otherwise 0
   inputs: GPA1 [cytosol] (activates)
   GPA1 activates PLD [1].
- ROP10 [cytosol]: level 1 if S_40 = 1; otherwise 0
   inputs: ERA1 [extracellular] (activates)
   ERA1 promotes ROP10 [1].
- NO [cytosol]: level 1 if S_25 = 1 and S_8 = 1; otherwise 0
   inputs: NOS [cytosol] (activates), NIA12 [cytosol] (activates)
   NO and NIA are both required for activation of NO [1].
- Depolar [cytosol]: level 1 if S_39 = 1 or S_11 = 1 and not (S_7 = 1) and not (S_39 = 1) and not (S_37 = 1) and not (S_19 = 1) or S_7 = 1 and not (S_39 = 1) and not (S_11 = 1) and not (S_37 = 1) and not (S_19 = 1) or S_19 = 1 or S_37 = 1 or not (S_7 = 1 or S_39 = 1 or S_11 = 1 or S_37 = 1 or S_19 = 1); otherwise 0
   inputs: HTPase [cytosol] (dual effect), AnionEM [cytosol] (dual effect), KOUT [cytosol] (dual effect), Ca2_c [cytosol] (dual effect), KEV [cytosol] (dual effect)
   Here, K+ release from the vacuole to the cytosol and anion efflux and calcium influx across the plasma membrane are modeled as positive regulators of depolarization, and plasma membrane H+ ATPase and outwardly rectifying K+ efflux at the membrane as negative regulators of the depolarization process [1].
- NOS [cytosol]: level 1 if S_37 = 1; otherwise 0
   inputs: Ca2_c [cytosol] (activates)
- S1P [cytosol]: level 1 if S_29 = 1; otherwise 0
   inputs: SphK [cytosol] (activates)
   SphK produces S1P [1].
- InsPK [cytosol]: level 1 if S_43 = 1; otherwise 0
   inputs: ABA [extracellular] (activates)
   ABA activates InsPK [1].
- Ca2_ATPase [cytosol]: level 1 if S_37 = 1; otherwise 0
   inputs: Ca2_c [cytosol] (activates)
   Ca2+ activates Ca2+ ATPase [1].
- SphK [cytosol]: level 1 if S_43 = 1; otherwise 0
   inputs: ABA [extracellular] (activates)
   ABA activates SphK [1,2].
- PEPC [cytosol]: level 1 if not (S_43 = 1); otherwise 0
   inputs: ABA [extracellular] (inhibits)
   ABA inhibits PEPC [1].
- pH [cytosol]: level 1 if S_43 = 1; otherwise 0
   inputs: ABA [extracellular] (activates)
   ABA activates pH [1].
- GC [cytosol]: level 1 if S_23 = 1; otherwise 0
   inputs: NO [cytosol] (activates)
   NO activates GC [1].
- PA [cytosol]: level 1 if S_21 = 1; otherwise 0
   inputs: PLD [cytosol] (activates)
   Phospholipase D activtes phosphatidic acid (PA) [1].
- KAP [cytosol]: level 1 if S_24 = 1 and not (S_37 = 1 and S_31 = 1); otherwise 0
   inputs: pH [cytosol] (inhibits), Depolar [cytosol] (activates), Ca2_c [cytosol] (inhibits)
   KAP is activated by depolarization but inhibited by Ca2+ and pH [1].
- cGMP [cytosol]: level 1 if S_32 = 1; otherwise 0
   inputs: GC [cytosol] (activates)
   GC activates cGMP [1].
- Ca2_c [cytosol]: level 1 if S_38 = 1 and not (S_28 = 1) or S_16 = 1 and not (S_28 = 1); otherwise 0
   inputs: CaIM [cytosol] (activates), Ca2_ATPase [cytosol] (inhibits), CIS [cytosol] (activates)
   CaIM and CIS activate Ca2+ influx from the cytosol, while Ca2+ ATPase inhibits Ca2+ influx and is dominant over both positive regulators [1].
- CIS [cytosol]: level 1 if S_41 = 1 and S_14 = 1 or S_36 = 1 and S_1 = 1; otherwise 0
   inputs: InsP3 [cytosol] (activates), cADPR [cytosol] (activates), InsP6 [cytosol] (activates), cGMP [cytosol] (activates)
   The presence of both cADPR and cGMP can activate CIS, or the presence of both InsP3 and InsP6 can activate CIS [1].
- AnionEM [cytosol]: level 1 if S_37 = 1 and (not (S_18 = 1) or S_31 = 1) or S_31 = 1 and (not (S_18 = 1) or S_37 = 1); otherwise 0
   inputs: pH [cytosol] (activates), ABI1 [cytosol] (inhibits), Ca2_c [cytosol] (activates)
   Ca2+c and pH activates anionEM, while ABI1 inhibits anionEM. If ABI1 is present, both positive regulators (cytosolic Ca2+ and cytosolic pH) are required to activate the anion efflux; if ABI1 is not present, only one positive regulator is required to activate the anion efflux [1].
- InsP3 [cytosol]: level 1 if S_2 = 1; otherwise 0
   inputs: PLC [cytosol] (activates)
   PLC activates InsP3 [1].
- ROP2 [cytosol]: level 1 if S_34 = 1; otherwise 0
   inputs: PA [cytosol] (activates)
   PA promotes ROP2 [1].
- Closure [cytosol]: level 1 if S_11 = 1 and S_4 = 1 and S_39 = 1 and not (S_5 = 1) or S_35 = 1 and S_4 = 1 and S_39 = 1 and not (S_5 = 1); otherwise 0
   inputs: Malate [cytosol] (inhibits), Actin [cytosol] (activates), AnionEM [cytosol] (activates), KOUT [cytosol] (activates), KAP [cytosol] (activates)
   AnionEM and actin can activate stomatal closure in the presence of K+ flux in or out of the cell. Malate is a negative regulator of closure and is dominant over all activators [1].